Glycerophospholipid metabolism in Brucella abortus (strain S19)

Class: Membrane lipid metabolism

Member: Glycerol-3-phosphate dehydrogenase [NAD(P)+], gene gpsA (BAbS19_I17710), UniProt B2S844, EC 1.1.1.94
  dihydroxyacetone phosphate + NADH + H(+) => sn-glycerol 3-phosphate + NAD(+) [RHEA:11092]
  dihydroxyacetone phosphate + NADPH + H(+) => sn-glycerol 3-phosphate + NADP(+) [RHEA:11096]
  Location: Cytoplasm
  Evidence for the pathway: by sequence model
